Possible Homo sapiens genes, matched automatically to the figure's text: IL6, TNF, IL1A, IL1B, LINC00689

Caption: Schematic diagram for synthesis pathway of Cri-Pt-CaFePB and their anti-inflammatory effects through ROS scavenging and macrophage polarization modulation in SAP
Paper: Modulating Macrophage Polarization for Severe Acute Pancreatitis Therapy via Cisplatin-like Prussian Blue Nanozymes. Ling Wu, et al. Theranostics. 2025;15(17). PMC12439267, S1
Pathway figure: Modulating Macrophage Polarization for Severe Acute Pancreatitis Therapy via Cisplatin-like Prussian Blue Nanozymes
